Compound: UDP-N-acetylmuramoyl-L-alanyl-gamma-D-glutamyl-L-lysine
KEGG compound C05892
Also called: UDP-N-acetylmuramoyl-L-alanyl-D-glutamyl-L-lysine; UDP-N-acetyl-alpha-D-muramoyl-L-alanyl-gamma-D-glutamyl-L-lysine

[Properties]
- Formula: C34H55N7O24P2
- Exact mass: 1007.2774
- Mol weight: 1007.78

[Reactions]
- ATP + UDP-N-acetylmuramoyl-L-alanyl-D-glutamate + L-Lysine <=> ADP + Orthophosphate + UDP-N-acetylmuramoyl-L-alanyl-gamma-D-glutamyl-L-lysine (R02786, EC 6.3.2.7)
- ATP + UDP-N-acetylmuramoyl-L-alanyl-gamma-D-glutamyl-L-lysine + D-Alanyl-D-alanine <=> ADP + Orthophosphate + UDPMurNAc(oyl-L-Ala-D-gamma-Glu-L-Lys-D-Ala-D-Ala) (R04573, EC 6.3.2.10)

[Pathways]
- Peptidoglycan biosynthesis (map00550)
- Metabolic pathways (map01100)
- Vancomycin resistance (map01502)

[Cross-references]
- PubChem: 8180
- ChEBI: 16329
- PDB-CCD: UML[PDBj]
- J-GLOBAL: J2.760.227D
